MNXR179497: RXN-7653

Reaction: luteolin (MNXM1086) + NADP(+) (MNXM5) = (S)-eriodictyol (MNXM1326) + O2 (MNXM735438) + NADPH (MNXM738702)
Not balanced or not checked.
Compounds:
- luteolin (MNXM1086; chebi:57545), C15H9O6, charge -1, SMILES O=C1C=C(C2=CC(O)=C(O)C=C2)OC2=CC([O-])=CC(O)=C12
- NADP(+) (MNXM5; chebi:58349), C21H25N7O17P3, charge -3, SMILES NC(=O)C1=CC=C[N+]([C@@H]2O[C@H](COP(=O)([O-])OP(=O)([O-])OC[C@H]3O[C@@H](N4C=NC5=C4N=CN=C5N)[C@H](OP(=O)([O-])[O-])[C@@H]3O)[C@@H](O)[C@H]2O)=C1
- (S)-eriodictyol (MNXM1326; chebi:28412), C15H12O6, charge 0, SMILES O=C1C[C@@H](C2=CC(O)=C(O)C=C2)OC2=C1C(O)=CC(O)=C2
- O2 (MNXM735438; chebi:15379), O2, charge 0, SMILES O=O
- NADPH (MNXM738702; chebi:57783), C21H26N7O17P3, charge -4, SMILES NC(=O)C1=CN([C@@H]2O[C@H](COP(=O)([O-])OP(=O)([O-])OC[C@H]3O[C@@H](N4C=NC5=C4N=CN=C5N)[C@H](OP(=O)([O-])[O-])[C@@H]3O)[C@@H](O)[C@H]2O)C=CC1

The same reaction in each source database:
- ModelSEED rxn30914 (RXN-7653; reac_951): NADPH + O2 + Eriodictyol = NADP + Luteolin
